Regulator: NAE
Type: complex
Organism: Homo sapiens
Identifier: SIGNOR-C131
Members: NAE1, UBA3

Targets:
1. NAE (complex) up-regulates the activity of ANAPC2 by neddylation. PMID 25504797
2. NAE (complex) up-regulates the activity of CUL1 by neddylation. PMID 25504797
3. NAE (complex) up-regulates the activity of CUL2 by neddylation. PMID 25504797
4. NAE (complex) up-regulates the activity of CUL3 by neddylation. PMID 25504797
5. NAE (complex) up-regulates the activity of CUL4A by neddylation. PMID 25504797
6. NAE (complex) up-regulates the activity of CUL4B by neddylation. PMID 25504797
7. NAE (complex) up-regulates the activity of CUL5 by neddylation. PMID 25504797
8. NAE (complex) up-regulates the activity of CUL7 by neddylation. PMID 25504797
9. NAE (complex) up-regulates the activity of CUL9 by neddylation. PMID 25504797